A4GALT (Homo sapiens): relations recorded in Recon X
Pathway Commons derived these pairs by rule from the database's reactions. Any PMIDs belong to those reactions, and may not test the pair.

A4GALT catalyses a step that follows the step catalysed by B3GNT3 [PMID 10747952, 10748143]; GALE [PMID 10748143, 11117433]; SLC35A2 [PMID 8889805, 9010752, 9399569, 9562625, 10747952, 10748143 and 1 more].
A4GALT catalyses a step that precedes the step catalysed by B3GALNT1 [PMID 9582303, 10747952, 10748143, 10993897, 11896312, 12023287 and 1 more]; B3GNT3 [PMID 10747952, 10748143]; CMPK1 [PMID 10462544, 10748143, 11912132]; ENTPD4 [PMID 9556635, 10393803, 10747952, 10748143, 10858452]; NME1 [PMID 9924799, 10747952, 10748143, 11896312]; NME2 [PMID 9924799, 10747952, 10748143, 11896312]; NME3 [PMID 10747952, 10748143, 11896312]; NME6 [PMID 10747952, 10748143, 11896312]; RRM1 [PMID 10747952, 10748143, 11896312, 14729598, 16376858]; RRM2 [PMID 10747952, 10748143, 11896312, 14729598, 16376858]; SI [PMID 10748143, 11945275].
A4GALT controls consumption of UDP-D-galactose(2-) [PMID 10747952, 10748143].
A4GALT controls production of UDP(3-) [PMID 10747952, 10748143, 11896312, 12888565].